MNXR184717: methyltetrahydroprotoberberine 14-monooxygenase

Reaction: allocryptopine + Flavin + H2O = Reduced flavin + (S)-cis-N-methylcanadine + O2
Not balanced or not checked.
Compounds:
- allocryptopine (MNXM3902; chebi:17390), C21H23NO5, charge 0, SMILES COC1=CC=C2CC(=O)C3=C(C=C4OCOC4=C3)CCN(C)CC2=C1OC
- Flavin (MNXM729101; seedM:cpd11630), C12H9N4O2*, charge 0, SMILES [*]N1C2=CC(C)=C(C)C=C2N=C2C(=O)NC(=O)N=C21
- H2O (WATER; mnx:WATER), H2O, charge 0, SMILES [H]O[H]
- Reduced flavin (MNXM728242; seedM:cpd21035), C12H11N4O2*, charge 0, SMILES [*]N1C2=CC(C)=C(C)C=C2NC2C(=O)NC(=O)N=C21
- (S)-cis-N-methylcanadine (MNXM732956; chebi:50540), C21H24NO4, charge 1, SMILES COC1=CC=C2C[C@H]3C4=CC5=C(C=C4CC[N@@+]3(C)CC2=C1OC)OCO5
- O2 (MNXM735438; chebi:15379), O2, charge 0, SMILES O=O
EC numbers: 1.14.14.97 (methyltetrahydroprotoberberine 14-monooxygenase)

The same reaction in each source database:
- ModelSEED rxn42626: O2 + (S)-N-Methylcanadine + Reduced flavin = H2O + 2 H+ + Allocryptopine + Flavin
